Pathway figure: Proposed mechanism by which resistance training increases muscular oxidative phosphorylation gene expression and reduces systemic inflammation to potentiate anti-TNF therapy in IBD
Paper: Resistance Training Complements Anti-TNF Therapy in DSS-Induced Colitis by Improving Skeletal Muscle Inflammatory and Mitochondrial Gene Signatures. Ya Zhu, et al. Curr Issues Mol Biol. 2026 Jun;48(6). PMC13298207, F6
Automatic matches of the figure's words to Homo sapiens gene names (unchecked): MT-CO3, MT-ND3, MT-ND2, MT-ND4, MT-ND1, MT-ATP8, MT-ND4L, MT-ATP6, MT-CO1, MT-CO2, MT-ND5, MT-CYB, S100A8, MMP9
Automatic matches of the figure's words to Mus musculus gene names (unchecked): mt-Co3, mt-Nd3, mt-Nd2, mt-Nd4, mt-Nd1, mt-Atp8, mt-Nd4l, mt-Atp6, mt-Co1, mt-Co2, mt-Nd5, mt-Cytb, Il1, S100a8, Mmp9

Caption: A proposed mechanism by which resistance training increases muscular oxidative phosphorylation gene expression and reduces systemic inflammation to potentiate anti-TNF therapy in IBD. (A) Resistance training enhances mitochondrial biogenesis and oxidative phosphorylation gene expression in skeletal muscle, increasing ATP production efficiency. (B) Concurrently, it suppresses macrophage activation and systemic proinflammatory cytokine levels. These combined effects lead to profound inhibition of mucosal inflammation and tissue remodeling pathways in the gut, restoration of muscle oxidative phosphorylation gene expression and physical performance, and overall improvement in IBD pathology. When paired with TNF-α blockade, this integrated approach significantly increases biologic treatment responsiveness and ameliorates the disease course. Created in BioRender. Xu, P. (2026) https://BioRender.com/jfd9svi (accessed on 31 January 2026)
